Signalling family: TGF-B signaling
Organism: Caenorhabditis elegans
Source: Armingol 2022

Ligand -> receptor pairs (+ joins subunits):
1. daf-7 -> sma-6 (secreted; GDF11 to BMPRIB; putative based on literature)
2. dbl-1 -> gpn-1 (secreted; BMP5 to Glypican (co-receptor) Frizzled homolog; putative based on data)
3. dbl-1 -> sma-6 (secreted; BMP5 to BMPRIB; literature supported)
4. dbl-1 -> drag-1 (secreted; BMP5 to TGF-B-R; literature supported)
5. dbl-1 -> let-23 (secreted; BMP5 to EGF-R; putative based on data)
6. tig-3 -> daf-4 (secreted; BMP to TGF-B-R; literature supported)
7. daf-7 -> daf-4 (secreted; BMP to TGF-B-R; literature supported)
8. dbl-1 -> daf-4 (secreted; BMP to TGF-B-R; literature supported)
9. tig-2 -> daf-4 (secreted; BMP to TGF-B-R; literature supported)
10. tig-3 -> sma-6 (secreted; BMP to BMPRIB; literature supported)
11. tig-2 -> sma-6 (secreted; BMP to BMPRIB; literature supported)
12. daf-7 -> daf-1 (secreted; GDF11 to TGF-B-R; literature supported)
13. dbl-1 -> daf-1 (secreted; BMP to TGF-B-R; putative based on literature)
14. tig-2 -> daf-1 (secreted; BMP to TGF-B-R; putative based on literature)
15. dbl-1 -> sma-10 (secreted; BMP5 to TGF-B-R; literature supported)
16. dbl-1 -> crm-1 (secreted; BMP5 to TGF-B-R; literature supported)
17. dbl-1 -> lon-2 (secreted; BMP5 to TGF-B-R; literature supported)
18. col-119 -> daf-4 (membrane-bound; Collagen to TGF-B-R; putative based on data)
19. col-19 -> daf-4 (ecm-component; Collagen to TGF-B-R; putative based on data)

Ligand-side genes: col-119; col-19 (Cuticle collagen 19); daf-7 (Dauer larva development regulatory growth factor daf-7); dbl-1 (Protein dbl-1); tig-2; tig-3
Receptor genes: crm-1; daf-1 (Cell surface receptor daf-1); daf-4 (Cell surface receptor daf-4); drag-1 (Repulsive guidance molecule B homolog drag-1); gpn-1; let-23 (Receptor tyrosine-protein kinase let-23); lon-2; sma-10 (Leucine-rich repeats and immunoglobulin-like domains protein sma-10); sma-6 (Serine/threonine-protein kinase receptor sma-6)